Terpenoid biosynthesis in Chloroflexus aurantiacus (strain ATCC 29364 / DSM 637 / Y-400-fl)

Class: Secondary metabolite biosynthesis

Member: Verrucosan-2beta-ol synthase, gene chlTC2 (Chy400_0915), UniProt P0DYA4, EC 4.2.3.208
  (2E,6E,10E)-geranylgeranyl diphosphate + H2O => verrucosan-2beta-ol + diphosphate [RHEA:75155] PMID:28371074
  Cofactors: Mg(2+)
  Location: Membrane; Multi-pass membrane protein
  Evidence for the pathway: curator inference (PMID:28371074)
